# methanol O-anthraniloyltransferase
EC 2.3.1.232
Class: Transferases > Acyltransferases > Transferring groups other than aminoacyl groups
Systematic name: anthraniloyl-CoA:methanol O-anthraniloyltransferase
Also called: AMAT; anthraniloyl-coenzyme A (CoA):methanol acyltransferase

[Reaction]
- anthraniloyl-CoA + methanol = CoA + O-methyl anthranilate

[Reactions in KEGG]
- Anthraniloyl-CoA + Methanol <=> CoA + O-Methyl anthranilate (R10681)

[Substrates]
- anthraniloyl-CoA; methanol

[Products]
- CoA; O-methyl anthranilate

[Comment]
- The enzyme from Concord grape (Vitis labrusca) is solely responsible for the production of O-methyl anthranilate, an important aroma and flavor compound in the grape. The enzyme has a broad substrate specificity, and can use a range of alcohols with substantial activity, the best being butanol, benzyl alcohol, iso-pentanol, octanol and 2-propanol. It can use benzoyl-CoA and acetyl-CoA as acyl donors with lower efficiency. In addition to O-methyl anthranilate, the enzyme might be responsible for the production of ethyl butanoate, methyl-3-hydroxy butanoate and ethyl-3-hydroxy butanoate, which are present in large quantities in the grapes. Also catalyses EC 2.3.1.196, benzyl alcohol O-benzoyltransferase.

[Orthologs]
- benzyl alcohol O-benzoyltransferase (BEBT, AMAT, K19861): Arabidopsis AT5G17540

[History]
- EC 2.3.1.232 created 2014

[References]
- Wang J and De Luca V. The biosynthesis and regulation of biosynthesis of Concord grape fruit esters, including 'foxy' methylanthranilate. Plant J 44:606-19 (2005) PMID:16262710
